ZNF547: pathway-derived functional interactions
Reactome functional interaction network. Organism: Homo sapiens.

ZNF547 is acted on by [expression control] JUND.